noraucuparin (cpd34657) in ModelSEED biochemistry

formula C13H12O3, charge 0, mass 216.236; SMILES COc1cc(-c2ccccc2)cc(O)c1O; InChIKey CDSGSEYGSWGVOJ-UHFFFAOYSA-N

MetaCyc CPD-18575

Formed in:
- O2 + Reduced flavin + 3-hydroxy-5-methoxybiphenyl <=> H2O + H+ + Flavin + noraucuparin (rxn47097)
Consumed in:
- S-Adenosyl-L-methionine + noraucuparin <=> S-Adenosyl-homocysteine + H+ + Aucuparin (rxn41629)